Interpreting terminal selectivity in undirected C(sp3)–H functionalization: kinetic insights and mechanistic implications
Interpreting terminal selectivity in undirected C(sp3)–H functionalization: kinetic insights and mechanistic implications. Jia-Lin Tu, et al. Chem Sci. 2026 Jun 16;17(30). PMC13284833, F2

An overview of hydrogen atom transfer (HAT) pathways for C(sp3)–H bond functionalization. (a) Bond dissociation energies of common C–H and heteroatom–H bonds. (b) Representative direct HAT photocatalysts. (c) Representative hydrogen abstractors. (d) Radical traps and catalytic coupling partners. (e) General strategy for C–H bond functionalization via HAT. (f) Key factors affecting hydrogen atom transfer
